# type IV pilus assembly protein PilM
KEGG ortholog K02662
Symbol: pilM

[Functional classification]
* KEGG Orthology (KO) > Brite Hierarchies > Protein families: signaling and cellular processes > Secretion system
* KEGG Orthology (KO) > Brite Hierarchies > Protein families: signaling and cellular processes > Bacterial motility proteins
* Secretion system > Type II secretion system > Pilin secretion/fimbrial assembly protein
* Bacterial motility proteins > Pilus system > Pilus assembly proteins

[Genes in model organisms]
* Pseudomonas aeruginosa PAO1: pilM
* Synechocystis sp. PCC 6803: pilM

[Cross-references]
* COG: COG4972

[References]
* Yoshihara S et al. Mutational analysis of genes involved in pilus structure, motility and transformation competency in the unicellular motile cyanobacterium Synechocystis sp. PCC 6803. Plant Cell Physiol 42:63-73 (2001) doi:10.1093/pcp/pce007
